MNXR195386: 17alpha,20alpha-Dihydroxycholesterol:oxygen oxidoreductase (side-chain-cleaving)

Reaction: (20S)-17alpha,20-dihydroxycholesterol + 4 H(+) + 2 O2 + 4 a reduced  adrenodoxin = 4 an oxidized adrenodoxin + 17alpha-hydroxypregnenolone + 4-methylpentanal + 3 H2O
Mass and charge balanced.
EC numbers: 1.14.15.6 (cholesterol monooxygenase (side-chain-cleaving))

The same reaction in each source database:
- ModelSEED rxn11614 (17alpha,20alpha-Dihydroxycholesterol:oxygen oxidoreductase (side-chain-cleaving); R04676): 2 O2 + 4 H+ + 17alpha,20alpha-Dihydroxycholesterol + 4 Reduced adrenodoxin = 3 H2O + Isohexanal + 17alpha-Hydroxypregnenolone + 4 Oxidized adrenodoxin
